ZNF432: pathway-derived functional interactions
Reactome functional interaction network. Organism: Homo sapiens.

- ZNF432 is acted on by [expression control] YY1.